hypoxia up-regulated 1
KEGG ortholog K09486
Symbol: HYOU1

## Pathways
- Protein processing in endoplasmic reticulum (map04141)

## Diseases
- Combined immunodeficiency (H00093)

## Functional classification
- KEGG Orthology (KO) > Brite Hierarchies > Protein families: genetic information processing > Chaperones and folding catalysts
- Chaperones and folding catalysts > Heat shock proteins > HSP110

## Genes in model organisms
- Homo sapiens (human): HYOU1
- Mus musculus (house mouse): Hyou1
- Drosophila melanogaster (fruit fly): Grp170
- Caenorhabditis elegans (nematode): T14G8.3, T24H7.2
- Saccharomyces cerevisiae (budding yeast): LHS1
- Arabidopsis thaliana (thale cress): AT4G16660
- Rattus norvegicus (rat): Hyou1
- Danio rerio (zebrafish): hyou1
- Schizosaccharomyces pombe (fission yeast): lsh1
- Oryza sativa japonica (Japanese rice): 4330492

## References
- Zhao L et al. Alteration of the unfolded protein response modifies neurodegeneration in a mouse model of Marinesco-Sjogren syndrome. Hum Mol Genet 19:25-35 (2010) PMID:19801575
- Ozawa K et al. 150-kDa oxygen-regulated protein (ORP150) suppresses hypoxia-induced apoptotic cell death. J Biol Chem 274:6397-404 (1999) PMID:10037731
